# MNX1 (motor neuron and pancreas homeobox 1)

Organism: Homo sapiens
Source: CollecTRI2
Regulator class: DNA-binding transcription factor
Content: signed links from curated resources and from text mining of abstracts (ExTRI2); counts in brackets are statements of an increase or a decrease

Activated targets (18):
- VIM (vimentin): ExTRI2; PMID 33590038
- CCNE1 (cyclin E1): ExTRI2 (2 up, 0 down); PMID 31436258, 30012177
- CDH2 (cadherin 2): ExTRI2; PMID 33590038
- CCNE2 (cyclin E2): ExTRI2 (2 up, 0 down); PMID 31436258, 30012177
- ACSM1 (acyl-CoA synthetase medium chain family member 1): ExTRI2; PMID 34436670
- NTRK2 (neurotrophic receptor tyrosine kinase 2): ExTRI2 (3 up, 0 down); PMID 30066929
- SREBF1 (sterol regulatory element binding transcription factor 1): ExTRI2; PMID 27578002
- MYC (MYC proto-oncogene, bHLH transcription factor): ExTRI2; PMID 30614606, 34953915
- ISL1 (ISL LIM homeobox 1): ExTRI2; PMID 16434037
- IL6 (interleukin 6): ExTRI2 (3 up, 0 down); PMID 15772702
- AJUBA (ajuba LIM protein): ExTRI2; PMID 33093444
- INS (insulin): ExTRI2; PMID 15790780
- SMN1 (survival of motor neuron 1, telomeric): ExTRI2 (2 up, 0 down); PMID 24086650
- CCND1 (cyclin D1): ExTRI2; PMID 30614606
- LHX3 (LIM homeobox 3): ExTRI2; PMID 16434037
- CCDC34 (coiled-coil domain containing 34): ExTRI2 (2 up, 0 down); PMID 37415626
- MSX1 (msh homeobox 1): ExTRI2; PMID 24237447
- MET (MET proto-oncogene, receptor tyrosine kinase): ExTRI2; PMID 26342078

Repressed targets (10):
- CBLB (Cbl proto-oncogene B): ExTRI2 (0 up, 2 down); PMID 26342078
- CDH1 (cadherin 1): ExTRI2; PMID 33590038
- CDKN1A (cyclin dependent kinase inhibitor 1A): ExTRI2 (0 up, 3 down); PMID 32850410
- NEUROG2 (neurogenin 2): ExTRI2; PMID 16434037
- NKX6-1 (NK6 homeobox 1): ExTRI2; PMID 10471502
- NONO (non-POU domain containing octamer binding): ExTRI2; PMID 26342078
- PAX6 (paired box 6): ExTRI2; PMID 16434037
- PTGER2 (prostaglandin E receptor 2): ExTRI2, NTNU Curated (0 up, 5 down); PMID 23048027
- SLC2A2 (solute carrier family 2 member 2): ExTRI2; PMID 10471502
- VSX2 (visual system homeobox 2): ExTRI2; PMID 10482235

Targets with no sign in the literature, given a positive sign by the database's default rules (11):
- BAX (BCL2 associated X, apoptosis regulator): ExTRI2; PMID 28414551
- BCL2 (BCL2 apoptosis regulator): ExTRI2; PMID 28414551
- CD24 (CD24 molecule): ExTRI2; PMID 1716543
- CDH6 (cadherin 6): ExTRI2; PMID 30405348
- CDK4 (cyclin dependent kinase 4): ExTRI2; PMID 28414551
- FAT4 (FAT atypical cadherin 4): ExTRI2; PMID 30405348
- KHDRBS2 (KH RNA binding domain containing, signal transduction associated 2): ExTRI2; PMID 30405348
- M6PR (mannose-6-phosphate receptor, cation dependent): ExTRI2; PMID 38203393
- OLFM4 (olfactomedin 4): ExTRI2; PMID 34953915
- PDX1 (pancreatic and duodenal homeobox 1): ExTRI2; PMID 11784060
- SOX9 (SRY-box transcription factor 9): ExTRI2; PMID 34953915
